Gosogliptin (USAN/INN)
KEGG drug D09625

Properties
  Formula: C17H24F2N6O
  Exact mass: 366.1980
  Mol weight: 366.41

Efficacy
  Antidiabetic, Dipeptidyl peptidase-4 (DPP-4) inhibitor

Targets
  DPP4 (CD26)

Pathways of the targets
  Protein digestion and absorption (hsa04974)

Class
  Antidiabetic agent
  DG02044  Hypoglycemic agent
  DG01601  DPP-4 inhibitor

Classification
  Drug groups > Antidiabetic agent > DG02044  Hypoglycemic agent > DG01601  DPP-4 inhibitor
  Target-based classification of drugs > Peptidases and inhibitors > Serine peptidases > Prolyl oligopeptidase family > DPP4 (CD26)

Comment
  Treatment of diabetes

Cross-references
  CAS: 869490-23-3
  PubChem: 124490365
  ChEBI: 177858
  PDB-CCD: PF2[PDBj]
  LigandBox: D09625
